Candletoxin A
KEGG compound C09068

[Properties]
* Formula: C35H44O9
* Exact mass: 608.2985
* Mol weight: 608.72

[Classification]
* Phytochemical compounds > Terpenoids > Diterpenoids (C20) > Tiglianes

[Cross-references]
* CAS: 64854-99-5
* PubChem: 11260
* ChEBI: 3352
* KNApSAcK: C00003409
* NIKKAJI: J39.981G
